# Dihydroergotamine
KEGG drug group DG00833

[Class]
* Neuropsychiatric agent
* DG01472  Dopamine agonist
* DG01468  Dopamine D2-receptor agonist
* DG01964  Ergot alkaloid
* DG01982  Antimigraine, ergot alkaloid
* Analgesic
* DG01518  5-HT1B/1D-receptor agonist
* Metabolizing enzyme substrate
* DG01633  CYP3A/CYP3A4 substrate
* DG02913  CYP3A4 substrate

[Members]
* D07837  Dihydroergotamine (INN)
* D02211  Dihydroergotamine mesylate (USP); Dihydroergotamine mesilate (JP19)  <US>
* D07838  Dihydroergotamine tartrate

[Comment]
* ATC code: N02CA01
